Pathway figure: Model showing the activation of the JNK pathway upon challenge by UVB
Paper: Identification of ROCK1 as an Upstream Activator of the JIP-3 to JNK Signaling Axis in Response to UVB Damage. Pat P. Ongusaha, et al. Sci Signal. ;1(47):ra14-ra14. PMC2649725, Fig. 7
Candidate Homo sapiens genes, from OCR of the figure and alias matching: ROCK1, H2AX, CAD

Caption: Model showing the activation of the JNK pathway upon challenge by UVB. Upon UVB irradiation, ROCK1 is activated and recruits and phosphorylates JIP-3. Phosphorylated JIP-3 (P* denotes phosphorylation) triggers the phosphorylation and activation of JNK. Activated JNK causes the release of cytochrome c from the mitochondria and stimulates the intrinsic cell death pathway. Activated JNK also phosphorylates γ-H2AX, which is essential for apoptosis to occur.
